One subsystem of Recon3D, a genome-scale metabolic model of Homo sapiens: 19 reactions and 10 genes.

1. Fe3+ Reduction (Ascorbate)
   L-Ascorbate + 2 Iron (Fe3+) -> Dehydroascorbate + 2 Fe2+ + H+  (extracellular space)
   Genes: CYBRD1

2. Porphobilinogen synthase, EC 4.2.1.24
   2 5-Amino-4-oxopentanoate -> 2 H2O + H+ + Porphobilinogen  (cytosol)
   Genes: ALAD or ALAD

3. Hydroxymethylbilane synthase, EC 2.5.1.61, 4.3.1.8
   H2O + 4 Porphobilinogen -> Hydroxymethylbilane + 4 Ammonium  (cytosol)
   Genes: HMBS

4. Uroporphyrinogen-III synthase, EC 4.2.1.75
   Hydroxymethylbilane -> H2O + Uroporphyrinogen III  (cytosol)
   Genes: UROS

5. RE3637C
   Uroporphyrinogen III -> Uroporphyrin I + 6 H+  (cytosol)

6. Uroporphyrinogen decarboxylase (uroporphyrinogen III), EC 4.1.1.37
   4 H+ + Uroporphyrinogen III -> 4 CO2 + Coproporphyrinogen III  (cytosol)
   Genes: UROD

7. Coproporphyrinogen oxidase (O2 required), EC 1.3.3.3
   Coproporphyrinogen III + 2 H+ + O2 -> 2 CO2 + 2 H2O + Protoporphyrinogen IX  (cytosol)
   Genes: CPOX

8. Protoporphyrinogen IX mitochondrial transport
   Protoporphyrinogen IX [cytosol] <-> Protoporphyrinogen IX [mitochondria]

9. Protoporphyrinogen oxidase  mitochondrial, EC 1.3.3.4
   3 O2 + 2 Protoporphyrinogen IX -> 6 H2O + 2 Protoporphyrin  (mitochondria)
   Genes: PPOX

10. Ferrochelatase  mitochondrial, EC 4.99.1.1
   Fe2+ + Protoporphyrin -> 2 H+ + Protoheme  (mitochondria)
   Genes: FECH or FECH

11. Protoporphyrinogen oxidase (aerobic), EC 1.3.3.4
   1.5 O2 + Protoporphyrinogen IX -> 3 H2O + Protoporphyrin  (cytosol)

12. Ferrochelatase, EC 4.99.1.1
   Fe2+ + Protoporphyrin -> 2 H+ + Protoheme  (cytosol)

13. Protoporphyrinogen oxidase (aerobic)
   3 O2 + Protoporphyrinogen IX -> 3 Hydrogen peroxide + Protoporphyrin  (cytosol)
   Genes: PPOX

14. RE3052C
   Coproporphyrinogen III -> Coproporphyrin Iii + 6 H+  (cytosol)

15. HMR 4771
   Uroporphyrinogen I(8-) + H2O <-> Hydroxymethylbilane  (cytosol)

16. 5 Aminolevulinate mitochondrial transport
   5-Amino-4-oxopentanoate [cytosol] <-> 5-Amino-4-oxopentanoate [mitochondria]

17. Nadh biliverdin reductase, EC 1.3.1.24
   Biliverdin cytosol + H+ + NADH -> Bilirubin cytosol + NAD+  (cytosol)
   Genes: BLVRB or BLVRA

18. Uroporphyrinogen Decarboxylase
   Uroporphyrinogen I(8-) + 4 H+ -> 4 CO2 + Coproporphyrinogen I  (cytosol)
   Genes: UROD

19. RE3051
   Coproporphyrinogen I <-> Coproporphyrin I + 6 H+  (cytosol)

Subsystem: Heme synthesis